Ifosfamide <=> 2-Dechloroethylifosfamide + Chloroacetaldehyde
KEGG reaction R08287

Equation
Ifosfamide <=> 2-Dechloroethylifosfamide + Chloroacetaldehyde

Compounds
  Chloroacetaldehyde (C06754, C2H3ClO)
  Ifosfamide (C07047, C7H15Cl2N2O2P)
  2-Dechloroethylifosfamide (C16555, C5H12ClN2O2P)

Substrate-product pairs
  Chloroacetaldehyde / Ifosfamide (RC00225)
  Ifosfamide / 2-Dechloroethylifosfamide (RC02230)

Pathways
  Drug metabolism - cytochrome P450 (map00982)

Enzymes
  unspecific monooxygenase (EC 1.14.14.1)
  (EC 1.14.14.-)

Orthologs
  cytochrome P450 family 3 subfamily A4 (CYP3A4, K17689): human CYP3A4
  cytochrome P450 family 3 subfamily A5 (CYP3A5, K17690): human CYP3A5
  cytochrome P450 family 2 subfamily B6 (CYP2B6, K17709): human CYP2B6

Comment
  CYP2B6, CYP3A4/5
  incomplete reaction
